Reaction: (2E)-geranyl diphosphate (MNXM100) + H2O (WATER) = (S)-linalool (MNXM1106990) + diphosphate (MNXM11)
Mass and charge balanced.
Compounds:
- (2E)-geranyl diphosphate (MNXM100; chebi:58057), C10H17O7P2, charge -3, SMILES CC(C)=CCC/C(C)=C/COP(=O)([O-])OP(=O)([O-])[O-]
- H2O (WATER; mnx:WATER), H2O, charge 0, SMILES [H]O[H]
- (S)-linalool (MNXM1106990; chebi:98), C10H18O, charge 0, SMILES C=C[C@@](C)(O)CCC=C(C)C
- diphosphate (MNXM11; chebi:33019), HO7P2, charge -3, SMILES [H]OP(=O)([O-])OP(=O)([O-])[O-]

The same reaction in each source database:
- KEGG: Geranyl diphosphate + H2O <=> (+)-Linalool + Diphosphate
- MetaCyc: geranyl diphosphate + H2O => (3S)-linalool + diphosphate
- Rhea: (2E)-geranyl diphosphate + H2O = (S)-linalool + diphosphate
- SABIO-RK: H2O + Geranyl diphosphate = Diphosphate + (+)-Linalool
- ModelSEED: H2O + Geranyldiphosphate = PPi + H+ + (+)-Linalool

Names: geranyl-diphosphate diphosphate-lyase [(3S)-linalool-forming]; R07631; S-linalool synthase; (3S,6E)-nerolidol synthase
EC numbers: 4.2.3.-; 4.2.3.25 (S-linalool synthase); 4.2.3.48 ((3S,6E)-nerolidol synthase)
Source identifiers: KEGG R07631, MetaCyc 4.2.3.25-RXN, Rhea 24116, SABIO-RK 14621, ModelSEED rxn07447
MetaNetX MNXR191299
